Caption: Connecting the limb to the heart in RIC. This figure shows the potential interplay between the neural pathway (green solid lines) and humoral pathway (broken red lines) in mediating RIC cardioprotection. Cycles of brief upper limb ischemia/reperfusion induced by inflation/deflation of a cuff placed on the upper arm produce the local release of autacoids, which then activate local sensory afferent neurons. One experimental study has shown the involvement of the neuronal activity in the brainstem dorsal motor vagal nucleus (DMVN) in RIC cardioprotection—this provides parasympathetic innervation of the left ventricle and other internal organs. A circulating blood-borne cardioprotective factor(s) is produced in response to the RIC stimulus downstream of the local sensory afferent neurons in the upper limb, but the actual source for its release is not currently known. Potential sites of release of the cardioprotective factor(s) include: (1) from the conditioned limb itself, (2) from the central nervous system (brainstem), (3) from pre-/post-ganglionic parasympathetic nerve endings within the heart (broken green lines); and (4) from a non-conditioned remote organ/tissue receiving parasympathetic innervation
Paper: Remote ischemic conditioning: from experimental observation to clinical application: report from the 8th Biennial Hatter Cardiovascular Institute Workshop. Jack M. J. Pickard, et al. Basic Res Cardiol. 2015;110(1):453. PMC4250562, F1
Pathway figure: Connecting the limb to the heart in RIC
